Relations of Homo sapiens RPS2P21 in Comparative Toxicogenomics Database, through Pathway Commons

RPS2P21 is affected by chloropicrin [PMID 26352163]; temozolomide [PMID 31758290].